iML1515: Threonine and Lysine Metabolism
Organism: Escherichia coli str. K-12 substr. MG1655
20 reactions and 26 genes.

reaction | equation | compartment | EC | gene rule | PMID
SDPDS: Succinyl-diaminopimelate desuccinylase | H2O + N-Succinyl-LL-2,6-diaminoheptanedioate → LL-2,6-Diaminoheptanedioate + Succinate | cytosol | 3.5.1.18 | dapE [b2472] | -
DAPE: Diaminopimelate epimerase | LL-2,6-Diaminoheptanedioate ⇌ Meso-2,6-Diaminoheptanedioate | cytosol | 5.1.1.7 | dapF [b3809] | -
DAPDC: Diaminopimelate decarboxylase | Meso-2,6-Diaminoheptanedioate + H+ → CO2 + L-Lysine | cytosol | 4.1.1.20 | lysA [b2838] | -
LYSAM: Lysine 2,3-aminomutase | L-Lysine ⇌ (3S)-3,6-Diaminohexanoate | cytosol | 5.4.3.2 | epmB [b4146] | -
LYSDC: Lysine decarboxylase | H+ + L-Lysine → 1,5-Diaminopentane + CO2 | cytosol | 4.1.1.18 | ldcC [b0186] or cadA [b4131] | -
HSK: Homoserine kinase | ATP + L-Homoserine → ADP + H+ + O-Phospho-L-homoserine | cytosol | 2.7.1.39 | thrB [b0003] | -
THRS: Threonine synthase | H2O + O-Phospho-L-homoserine → Phosphate + L-Threonine | cytosol | 4.2.3.1 | thrC [b0004] | -
THRA: Threonine aldolase | L-Threonine → Acetaldehyde + Glycine | cytosol | 4.1.2.5, 4.1.2.48 | glyA [b2551] or ltaE [b0870] | -
SDPTA: Succinyldiaminopimelate transaminase | 2-Oxoglutarate + N-Succinyl-LL-2,6-diaminoheptanedioate ⇌ L-Glutamate + N-Succinyl-2-L-amino-6-oxoheptanedioate | cytosol | 2.6.1.17 | argD [b3359] or puuE [b1302] or astC [b1748] or gabT [b2662] or serC [b0907] | -
ASPK: Aspartate kinase | L-Aspartate + ATP ⇌ 4-Phospho-L-aspartate + ADP | cytosol | 2.7.2.4 | thrA [b0002] or metL [b3940] or lysC [b4024] | -
ASAD: Aspartate-semialdehyde dehydrogenase | L-Aspartate 4-semialdehyde + NADP+ + Phosphate ⇌ 4-Phospho-L-aspartate + H+ + NADPH | cytosol | 1.2.1.11 | asd [b3433] | -
HSDy: Homoserine dehydrogenase (NADPH) | L-Homoserine + NADP+ ⇌ L-Aspartate 4-semialdehyde + H+ + NADPH | cytosol | 1.1.1.3 | metL [b3940] or thrA [b0002] | -
DHDPS: Dihydrodipicolinate synthase | L-Aspartate 4-semialdehyde + Pyruvate → 2,3-Dihydrodipicolinate + 2 H2O + H+ | cytosol | - | dapA [b2478] | -
DHDPRy: Dihydrodipicolinate reductase (NADPH) | 2,3-Dihydrodipicolinate + H+ + NADPH → NADP+ + 2,3,4,5-Tetrahydrodipicolinate | cytosol | 1.3.1.26 | dapB [b0031] | -
THDPS: Tetrahydrodipicolinate succinylase | H2O + Succinyl-CoA + 2,3,4,5-Tetrahydrodipicolinate → CoA + N-Succinyl-2-L-amino-6-oxoheptanedioate | cytosol | 2.3.1.117 | dapD [b0166] | -
PTHRpp: Phospho-L-threonine phosphatase (periplasmic) | H2O + L-Threonine O-3-phosphate → Phosphate + L-Threonine | periplasm | 3.1.3 | aphA [b4055] or phoA [b0383] | -
THRA2: L-allo-Threonine Aldolase | L-Allo-threonine → Acetaldehyde + Glycine | cytosol | - | glyA [b2551] or ltaE [b0870] | -
ATHRDHr: L-allo-threonine dehydrogenase | L-Allo-threonine + NADP+ ⇌ L-2-Amino-3-oxobutanoate + H+ + NADPH | cytosol | 1.1.1.381 | ydfG [b1539] | -
AOBUTDs: L-2-amino-3-oxobutanoate decarboxylation (spontaneous) | L-2-Amino-3-oxobutanoate + H+ → Aminoacetone + CO2 | cytosol | 1.1.1.381 | none (spontaneous) | -
APPLDHr: Aminopropanol dehydrogenase reversible | Aminoacetone + H+ + NADH ⇌ 1-Aminopropan-2-ol + NAD+ | cytosol | 2.3.1.37, 1.1.1.75 | gldA [b3945] | -